luteolinidin 5-O-glucoside biosynthesis

Source: MetaCyc pathway diagram

Identifier: PWY-7252

Processes:
1. 2 H+ + NADPH + (2S)-eriodictyol => NADP+ + luteoforol
   catalysed by: dihydroflavonol 4-reductase/flavanone 4-reductase (inhibited by o-phenanthroline, p-hydroxymercuribenzoate); dihydroflavonol 4-reductase/flavanone 4-reductase; flavanone 4-reductase (inhibited by p-chloromercuribenzoate)
2. H+ + 2-oxoglutarate + O2 + luteoforol => succinate + CO2 + luteolinidin + 2 H2O
3. UDP-α-D-glucose + luteolinidin => luteolinidin 5-O-glucoside + 2 H+ + UDP
   catalysed by: 3-deoxyanthocyanidin 5-O-glucosyltransferase
